Type: synthetic organic

Targets:
ret proto-oncogene [RET] (inhibitor, inhibition; pIC50 9.0; human)
ret proto-oncogene [RET] (inhibitor, inhibition; pIC50 8.6; human)
ret proto-oncogene [RET] (inhibitor, inhibition; pIC50 8.9; human)
ret proto-oncogene [RET] (inhibitor, inhibition; pIC50 8.2; human)

Ligand: lunbotinib